MppB, acyltransferase (MITE MITE0000275; uniprot R9UMI5, genpept AGN71607.1)

Organism: Monascus pilosus
Cluster: ankaflavin, monascin, rubropunctatine, monascorubrin (MIBiG BGC0000027)
Transferring the acyl group on the pyranoquinone 

Reaction 1: acylation. Transferring the acyl group on the pyranoquinone
  C/C=C/C1=CC2=CC(=O)[C@@](C)(O)C(=O)C2=CO1 => CC=CC1=CC2=CC(=O)[C@@](C)(OC(=O)C(=O)CCCCC)C(=O)C2=CO1 (Transferring the acyl group on the pyranoquinone) [intermediate]
  reaction SMARTS: [#8:1]=[#6:2]1-[#6:16]=[#6:15]2-[#6:7](=[#6:8]-[#8:9]-[#6:10](=[#6:14]-2)-[#6:11]=[#6:12]-[#6:13])-[#6:6](=[#8:17])-[#6@@:3]-1(/[#8:5])-[#6:4]>>[#8:1]=[#6:2]1-[#6:16]=[#6:15]2-[#6:7](=[#6:8]-[#8:9]-[#6:10](=[#6:14]-2)-[#6:11]=[#6:12]-[#6:13])-[#6:6](=[#8:17])-[#6@@:3]-1(-[#8:5]-[#6](=[#8])-[#6](=[#8])-[#6]-[#6]-[#6]-[#6]-[#6])/[#6:4]
  evidence: Knock-out studies; doi:10.1007/s00253-013-4745-9

References: doi:10.1007/s00253-013-4745-9